BREAKFIELD_PREDICTED_ATH-MIR842
Arabidopsis thaliana, PlantGSEA

Predicted targets of ath-miR842 according to Breakfield et al., Genome Research 2011.

Predicted targets of ath-miR842 according to Breakfield et al., High-resolution experimental and computational profiling of tissue-specific known and novel miRNAs in Arabidopsis, Genome Research, 2011.

Authors: Liming Lai and Xijin Ge
Collection: miRNA

Genes (18):
AT3G63400, AT3G43610, AT5G35950, AT5G38550, AT1G57570, AT5G35940, AT1G52070, AT1G73660, ADPG1, AT1G52120, AXS1, AT1G60130, AT5G15270, RS2Z33, AT4G05523, AT1G52100, AT2G25980, AT1G61230
